Reaction: Mo-molybdopterin + AMP + H2O = adenylyl-molybdopterin + molybdate
Not balanced or not checked.

The same reaction in each source database:
- BiGG: AMP C10H12N5O7P + H2O H2O + Molybdenum cofactor = Molybdate + Adenylated molybdopterin
- MetaCyc: molybdopterin adenine dinucleotide + molybdate + H+ => MoO2-molybdopterin cofactor + AMP + H2O

Names: MNXR79418; molybdopterin molybdotransferase
EC numbers: 2.10.1.1 (molybdopterin molybdotransferase)
Source identifiers: BiGG MOEA1, MetaCyc RXN-8348
MetaNetX MNXR198569
